Enzyme: tRNA-guanine15 transglycosylase
EC 2.4.2.48
Class: Transferases > Glycosyltransferases > Pentosyltransferases
Systematic name: tRNA-guanine15:7-cyano-7-carbaguanine tRNA-D-ribosyltransferase
Also called: tRNA transglycosylase (ambiguous); transfer ribonucleate glycosyltransferase (ambiguous); tRNA guanine15 transglycosidase; TGT (ambiguous); transfer ribonucleic acid guanine15 transglycosylase

Reaction:
  guanine15 in tRNA + 7-cyano-7-carbaguanine = 7-cyano-7-carbaguanine15 in tRNA + guanine

Substrates:
  guanine15 in tRNA; 7-cyano-7-carbaguanine

Products:
  7-cyano-7-carbaguanine15 in tRNA; guanine

Comment:
  Archaeal tRNAs contain the modified nucleoside archaeosine at position 15. This archaeal enzyme catalyses the exchange of guanine at position 15 of tRNA with the base preQ0, which is ultimately modified to form the nucleoside archaeosine (cf. EC 2.6.1.97) [1].

Orthologs:
  7-cyano-7-deazaguanine tRNA-ribosyltransferase (tgtA, K18779)

History:
  EC 2.4.2.48 created 2012

References:
  Bai Y et al. Hypermodification of tRNA in Thermophilic archaea. Cloning, overexpression, and characterization of tRNA-guanine transglycosylase from Methanococcus jannaschii. J Biol Chem 275:28731-8 (2000) PMID:10862614
